Reaction: L-Leucyl-beta-naphthylamide (MNXM1099602) + H2O (WATER) = L-leucine (MNXM1106761) + 2-naphthylamine (MNXM9865)
Not balanced or not checked.

The same reaction in each source database:
- SABIO-RK: H2O + L-Leucyl-beta-naphthylamide = L-Leucine + 2-Naphthylamine

Names: leucyl aminopeptidase
EC numbers: 3.4.11; 3.4.11.1 (leucyl aminopeptidase)
Source identifiers: SABIO-RK 14142
MetaNetX MNXR172047
